The potential regulatory pathway of the AHC extract against MCF-7 cells
Activation of JNK and p38 in MCF-7 Cells and the In Vitro Anticancer Activity of Alnus hirsuta Extract. Mina Ryu, et al. Molecules. 2020 Mar;25(5):1073. PMC7179116, Figure 9

Schematic illustration of the potential regulatory pathway of the AHC extract against MCF-7 cells.

Text mining of the figure suggests these Homo sapiens genes: STAT3, STAT1, STAT5A, STAT6, STAT2, STAT4, STAT5B, MAPK14, MAPK3, MAPK8, MAPK11, MAPK13, MAPK12, MAPK1, MAPK9, MAPK10, MAK, NFKB1, NFKB2, REL, RELA, RELB, NFKBIA
